PTGR1 (Homo sapiens): relations recorded in Comparative Toxicogenomics Database
This database curates links between chemicals and genes. Its gene-to-gene pairs are inferred by rule, often only because both genes are linked to the same chemical, so the cited papers may not show a direct effect.

PTGR1 controls consumption of 15-dehydro-prostaglandin E2 [PMID 25619643]; 15-oxoprostaglandin F2alpha [PMID 25619643]; aldehyde [PMID 25619643]; ketone [PMID 25619643]; prostaglandin F1alpha [PMID 25619643].
PTGR1 controls expression of HOXA13 [PMID 23878198]; ITGAM.
PTGR1 controls production of 13,14-dihydro-15-keto-PGF2alpha [PMID 25619643]; 13,14-dihydro-15-oxo-prostaglandin E2 [PMID 25619643]; 13,14-dihydro-15-oxoprostaglandin E1 [PMID 25619643].
PTGR1 has its expression controlled by NOG [PMID 27188386]; PPARA [PMID 19710929].
PTGR1 has its state changed by AQP7 [PMID 11972053, 32406909]; AQP9 [PMID 11972053, 19341753, 32406909]; AS3MT [PMID 28537708, 32406909]; CTSL [PMID 23968587, 32406909]; GSTO1 [PMID 16930657, 32406909]; PNP [PMID 12928150, 19248796, 32406909]; SLCO1B1 [PMID 16479312, 32406909].
PTGR1 is affected by 1-Hydroxypyrene [PMID 21854004]; 1-chloro-2,4-dinitrobenzene [PMID 20566472]; 17beta-estradiol [PMID 20660070]; 2,2',4,4'-Tetrabromodiphenyl ether [PMID 19095052]; 2,3,7,8-tetrachlorodibenzodioxine [PMID 20106945, 20558275, 21632981, 33387578]; 3H-1,2-dithiole-3-thione [PMID 25179160]; 5-aza-2'-deoxycytidine [PMID 23300844]; 5-fluorouracil [PMID 15585135, 16803524]; Arsenic Trioxide [PMID 20458559, 22521957]; Bandrowski's base [PMID 20566472]; Copper [PMID 20971185]; Gold [PMID 29705079]; Lactic Acid [PMID 20566472, 30851411]; N(alpha)-methyl-L-tryptophan [PMID 31054353]; Niflumic acid [PMID 25619643]; all-trans-retinoic acid [PMID 23724009, 33167477]; alpha-hexylcinnamaldehyde [PMID 20566472]; amiodarone [PMID 19774075]; ampicillin [PMID 21632981]; aristolochic acid A [PMID 33212167]; arsenite(3-) [PMID 32406909]; azathioprine [PMID 22623647]; benzo[a]pyrene [PMID 19770486, 20064835, 20106945, 21632981, 21714911, 21715664 and 7 more]; benzo[a]pyrene diol epoxide I [PMID 20018196]; benzoic acid [PMID 20566472].
PTGR1 is affected by bisphenol A [PMID 25181051, 30903817, 34186270]; bisphenol F [PMID 34186270]; cadmium dichloride [PMID 20883709, 26472689]; cadmium sulfate [PMID 18654764]; cannabidiol [PMID 31518892]; carbamazepine [PMID 25979313]; chloropicrin [PMID 26352163]; cinnamyl alcohol [PMID 20566472]; cisplatin [PMID 23300844, 27392435]; cobalt dichloride [PMID 18654764, 19320972, 24386269]; copper(II) sulfate [PMID 19549813]; cyclosporin A [PMID 19770486, 20106945, 25562108]; diclofenac [PMID 25619643]; disulfiram [PMID 20566472]; dorsomorphin [PMID 27188386]; eugenol [PMID 20566472]; fenoprofen [PMID 25619643]; gamma-linolenic acid [PMID 20664735]; hexane [PMID 20566472]; hydrogen peroxide [PMID 23410634]; ibuprofen [PMID 25619643]; indometacin [PMID 25619643]; isoeugenol [PMID 20566472]; ivermectin [PMID 32959892]; lead diacetate [PMID 22839698].
PTGR1 is affected by lead(II) chloride [PMID 18654764]; menadione [PMID 23410634, 25270620]; methyl salicylate [PMID 20566472]; nickel sulfate [PMID 20566472]; nimesulide [PMID 25619643]; ochratoxin A [PMID 32905824]; paracetamol [PMID 21420995, 29067470]; perfluorooctane-1-sulfonic acid [PMID 25812627, 33138996]; perfluorooctanoic acid [PMID 25812627]; phenylmercury acetate [PMID 26272509, 27188386]; pirinixic acid [PMID 19710929]; progesterone [PMID 20660070]; propan-2-ol [PMID 20566472]; quercetin [PMID 21632981]; resorcinol [PMID 22623647]; silicon dioxide [PMID 25895662]; sodium dodecyl sulfate [PMID 20566472]; sulforaphane [PMID 31838189]; sunitinib [PMID 31533062]; temozolomide [PMID 31758290]; tert-butyl hydroperoxide [PMID 14729362, 23410634]; trichostatin A [PMID 15901671, 27188386]; urethane [PMID 28818685]; valproic acid [PMID 15901671, 19101580, 23179753, 26272509, 27188386, 28001369]; vorinostat [PMID 27188386].
PTGR1 is in a complex with G3BP1; LTB4R.